Peptidyl-tRNA hydrolase (pth, b1204, UniProt P0A7D1); also called PTH

Organism: Escherichia coli K-12 MG1655
EC: 3.1.1.29
Location: Cytoplasm
General function: Involved in aminoacyl-tRNA hydrolase activity
Specific function: The natural substrate for this enzyme may be peptidyl- tRNAs which drop off the ribosome during protein synthesis. Involved in lambda inhibition of host protein synthesis. PTH activity may, directly or indirectly, be the target for lambda bar RNA leading to rap cell death

Reactions
N-Substituted aminoacyl-tRNA + Water <=> N-Substituted amino acid + tRNA

Metabolites
Water

Gene Ontology
Function: aminoacyl-tRNA hydrolase activity; carboxylesterase activity; catalytic activity; hydrolase activity; hydrolase activity, acting on ester bonds
Process: biosynthetic process; cellular macromolecule biosynthetic process; macromolecule biosynthetic process; metabolic process; translation

References
PMID 9278503, PMID 1833189, PMID 16738553, PMID 8905232, PMID 9144799, PMID 9303320